HES6 (Homo sapiens): relations recorded in PhosphoSitePlus

HES6 has its phosphorylation controlled by CSNK2A1 [PMID 12972610].